Reaction: H2O + NADP+ + 4-Hydroxyphenylacetaldehyde <-> H+ + NADPH + 4-Hydroxyphenylacetate (SABIO-RK)
Pathways: Metabolic pathways; Tyrosine metabolism
KEGG Reaction: R02697